PC12 Cell Differentiation (SBML model, repository sybila/biodivine-boolean-models)

Publication: PMID 27148350

The nerve growth factor NGF has been shown to cause cell fate decisions toward either differentiation or proliferation depending on the relative activity of downstream pERK, pAKT, or pJNK signaling. However, how these protein signals are translated into and fed back from transcriptional activity to complete cellular differentiation over a time span of hours to days is still an open question. Comparing the time-resolved transcriptome response of NGF- or EGF-stimulated PC12 cells over 24 h in combination with protein and phenotype data we inferred a dynamic Boolean model capturing the temporal sequence of protein signaling, transcriptional response and subsequent autocrine feedback. Network topology was optimized by fitting the model to time-resolved transcriptome data under MEK, PI3K, or JNK inhibition. The integrated model confirmed the parallel use of MAPK/ERK, PI3K/AKT, and JNK/JUN for PC12 cell differentiation. Redundancy of cell signaling is demonstrated from the inhibition of the different MAPK pathways. As suggested in silico and confirmed in vitro, differentiation was substantially suppressed under JNK inhibition, yet delayed only under MEK/ERK inhibition. Most importantly, we found that positive transcriptional feedback induces bistability in the cell fate switch. De novo gene expression was necessary to activate autocrine feedback that caused Urokinase-Type Plasminogen Activator (uPA) Receptor signaling to perpetuate the MAPK activity, finally resulting in the expression of late, differentiation related genes. Thus, the cellular decision toward differentiation depends on the establishment of a transcriptome-induced positive feedback between protein signaling and gene expression thereby constituting a robust control between proliferation and differentiation.

Compartments: extracellular; cytosol

Species
- NGF: symbol S_19; in extracellular; fixed. nerve growth factor
- MYC: symbol S_1; in cytosol; initial 0; levels 0-1. Myc proto-oncogene protein Gene: MYC UniProt ID: P01106 Gene ID: 4609
- DAG: symbol S_2; in cytosol; initial 0; levels 0-1. diacylglycerol
- CREB: symbol S_3; in cytosol; initial 0; levels 0-1. Cyclic AMP-responsive element-binding protein Gene: CREB1 UniProt ID: P16220 Gene ID: 1385
- Plasmin: symbol S_4; in cytosol; initial 0; levels 0-1. Plasminogen Gene: PLG UniProt ID: P00747 Gene ID: 5340
- RSK: symbol S_5; in cytosol; initial 0; levels 0-1. ribosomal s6 kinase
- KLF4: symbol S_6; in cytosol; initial 0; levels 0-1. Krueppel-like factor 4 Gene: KLF4 UniProt ID: O43474 Gene ID: 9314
- C3G: symbol S_7; in cytosol; initial 0; levels 0-1. Rap guanine nucleotide exchange factor 1 Gene: RAPGEF1 UniProt ID: Q13905 Gene ID: 2889
- P53: symbol S_8; in cytosol; initial 0; levels 0-1. Cellular tumor antigen p53 Gene: TP53 UniProt ID: P04637 Gene ID: 7157
- KLF2: symbol S_9; in cytosol; initial 0; levels 0-1. Krueppel-like factor 2 Gene: KLF2 UniProt ID: Q9Y5W3 Gene ID: 10365
- RAS: symbol S_10; in cytosol; initial 0; levels 0-1. GTPase Ras
- MSK1/2: symbol S_11; in cytosol; initial 0; levels 0-1. Ribosomal protein S6 kinase alpha-5/Ribosomal protein S6 kinase alpha-4 Gene: RPS6KA5/RPS6KA4 UniProt ID: O75582/O75676 Gene ID: 9252/8986
- FAK: symbol S_12; in cytosol; initial 0; levels 0-1. Focal adhesion kinase 1 Gene: PTK2 UniProt ID: Q05397 Gene ID: 5747
- Npy: symbol S_13; in cytosol; initial 0; levels 0-1. Pro-neuropeptide Y Gene: NPY UniProt ID: P01303 Gene ID: 4852
- Mapk3k: symbol S_14; in cytosol; initial 0; levels 0-1. Mitogen-activated protein kinase kinase kinase 3 Gene: MAP3K3 UniProt D: Q99759 Gene ID: 4215
- SOS: symbol S_15; in cytosol; initial 0; levels 0-1. Son of sevenless Gene: SOS1 UniProt ID: Q07889 Gene ID: 6654
- FOS: symbol S_16; in cytosol; initial 0; levels 0-1. Proto-oncogene c-Fos Gene: FOS UniProt OD: P01100 Gene ID: 2353
- ATF2: symbol S_17; in cytosol; initial 0; levels 0-1. Cyclic AMP-dependent transcription factor ATF-2 Gene: ATF2 UniProt ID: P15336 Gene ID: 1386
- RAF: symbol S_18; in cytosol; initial 0; levels 0-1. RAF proto-oncogene serine/threonine-protein kinase Gene: RAF1 UniProt ID: P04049 Gene ID: 5894
- Itga1: symbol S_20; in cytosol; initial 0; levels 0-1. Integrin, Alpha 1 Gene: ITGA1 UniProt ID: P56199 Gene ID: 3672
- ERK: symbol S_21; in cytosol; initial 0; levels 0-1. extracellular signal-regulated kinase
- Ca2+: symbol S_22; in cytosol; initial 0; levels 0-1. Calcium ion
- SRF: symbol S_23; in cytosol; initial 0; levels 0-1. Serum response factor Gene: SRF UniProt ID: P11831 Gene ID: 6722
- FRS2: symbol S_24; in cytosol; initial 0; levels 0-1. Fibroblast growth factor receptor substrate 2 Gene: FRS2 UniProt ID: Q8WU20 Gene ID: 10818 Gene ID: 10818
- PI3K: symbol S_25; in cytosol; initial 0; levels 0-1. phosphoinositide 3-kinase
- ETS1: symbol S_26; in cytosol; initial 0; levels 0-1. Protein C-ets-1 Gene: ETS1 UniProt ID: P14921 Gene ID: 2113
- MEK: symbol S_27; in cytosol; initial 0; levels 0-1. mitogen-activated protein kinase kinase Gene: MAP2K1 UniProt ID: Q02750 Gene ID: 5604
- MKK7: symbol S_28; in cytosol; initial 0; levels 0-1. Dual specificity mitogen-activated protein kinase kinase 7 Gene: MAP2K7 UniProt ID: O14733 Gene ID: 6885
- MEKK1: symbol S_29; in cytosol; initial 0; levels 0-1. Mitogen-activated protein kinase kinase 1 Gene: MAP3K1 UniProt ID: Q13233 Gene ID: 4214
- Egr1: symbol S_30; in cytosol; initial 0; levels 0-1. Early growth response protein 1 Gene: EGR1 UniProt ID: P18146 Gene ID: 1958
- Dusp6: symbol S_31; in cytosol; initial 0; levels 0-1. Dual specificity protein phosphatase 6 Gene: DUSP6 UniProt ID: Q16828 Gene ID: 1848
- uPA/PLAT: symbol S_32; in cytosol; initial 0; levels 0-1. Urokinase plasminogen activator/Tissue-type plasminogen activator Gene: PLAU/PLAT UniProt ID: P00749/P00750 Gene ID: 5328/5327
- BTG2: symbol S_33; in cytosol; initial 0; levels 0-1. BTG Family Member 2 Gene: BTG2 UniProt ID: P78543 Gene ID: 7832
- Maff: symbol S_34; in cytosol; initial 0; levels 0-1. Transcription factor MafF Gene: MAFF UniProt ID: Q9ULX9 Gene ID: 23764
- ARC: symbol S_35; in cytosol; initial 0; levels 0-1. Activity-regulated cytoskeleton-associated protein Gene: ARC UniProt ID: Q7LC44 Gene ID: 23237
- PLC: symbol S_36; in cytosol; initial 0; levels 0-1. phospholipase C
- Stat3: symbol S_37; in cytosol; initial 0; levels 0-1. Signal transducer and activator of transcription 3 Gene: STAT3 UniProt ID: P40763 Gene ID: 6774
- SHC: symbol S_38; in cytosol; initial 0; levels 0-1. SHC-transforming protein
- AKT: symbol S_39; in cytosol; initial 0; levels 0-1. protein kinase B
- PKC: symbol S_40; in cytosol; initial 0; levels 0-1. protein kinase C
- RAP1: symbol S_41; in cytosol; initial 0; levels 0-1. Telomeric repeat-binding factor 2-interacting protein 1 Gene: TERF2IP UniProt ID: Q9NYB0 Gene ID: 54386
- ECM: symbol S_42; in cytosol; initial 0; levels 0-1. extracellular matrix
- GRB2: symbol S_43; in cytosol; initial 0; levels 0-1. Growth factor receptor-bound protein 2 Gene: GRB2 UniProt ID: P62993 Gene ID: 2885
- NPYY1: symbol S_44; in cytosol; initial 0; levels 0-1. Neuropeptide Y receptor type 1 Gene: NPY1R UniProt ID: P25929 Gene ID: 4886
- P38: symbol S_45; in cytosol; initial 0; levels 0-1. P38 mitogen-activated protein kinases
- RAC1: symbol S_46; in cytosol; initial 0; levels 0-1. Ras-related C3 botulinum toxin substrate 1 Gene: RAC1 UniProt ID: P63000 Gene ID: 5879
- TrkA: symbol S_47; in cytosol; initial 0; levels 0-1. tyrosine kinase receptor A Gene: NTRK1 UniProt ID: P04629 Gene ID: 4914
- JUNB: symbol S_48; in cytosol; initial 0; levels 0-1. Transcription factor jun-B Gene: JUNB UniProt ID: P17275 Gene ID: 3726
- KLF6: symbol S_49; in cytosol; initial 0; levels 0-1. Krueppel-like factor 6 Gene: KLF6 UniProt ID: Q99612 Gene ID: 1316
- KLF5: symbol S_50; in cytosol; initial 0; levels 0-1. Krueppel-like factor 5 Gene: KLF5 UniProt ID: Q13887 Gene ID: 688
- G(i/o): symbol S_51; in cytosol; initial 0; levels 0-1. Family of heterotrimeric G-proteins
- Mmp3/10: symbol S_52; in cytosol; initial 0; levels 0-1. matrix metallopeptidase 3/matrix metallopeptidase 10 (stromelysin 2) Stromelysin-1/Stromelysin-2 Gene: MMP3/MMP10 UniProt ID: P08254/P09238 Gene ID: 4314/4319
- ZFP36: symbol S_53; in cytosol; initial 0; levels 0-1. Tristetraprolin Gene: ZFP36 UniProt ID: P26651 Gene ID: 7538
- MEKK4: symbol S_54; in cytosol; initial 0; levels 0-1. Mitogen-activated protein kinase kinase 4 Gene: MAP3K4 UniProt ID: Q9Y6R4 Gene ID: 4216
- AP1: symbol S_55; in cytosol; initial 0; levels 0-1. Activator Protein-1 AP1 is a general term for a dimeric transcription factor composed of Jun, Fos, or ATF.
- MKK6: symbol S_56; in cytosol; initial 0; levels 0-1. Dual specificity mitogen-activated protein kinase kinase 6 Gene: MAP2K6 UniProt ID: P52564 Gene ID: 9064
- JNK: symbol S_57; in cytosol; initial 0; levels 0-1. c-Jun N-terminal kinase
- Fosl1: symbol S_58; in cytosol; initial 0; levels 0-1. Fos-related antigen 1 Gene: FOSL1 UniProt ID: P15407 Gene ID: 8061
- CITED2: symbol S_59; in cytosol; initial 0; levels 0-1. Cbp/p300-interacting transactivator 2 Gene: CITED2 UniProt ID: Q99967 Gene ID: 10370
- KLF10: symbol S_60; in cytosol; initial 0; levels 0-1. Krueppel-like factor 10 Gene: KLF10 UniProt ID: Q13118 Gene ID: 7071
- uPAR: symbol S_61; in cytosol; initial 0; levels 0-1. Urokinase plasminogen activator receptor.
- JUND: symbol S_62; in cytosol; initial 0; levels 0-1. Transcription factor jun-D Gene: JUND UniProt ID: P17535 Gene ID: 3727

Logical rules
- MYC: level 1 if S_21 = 1 or S_39 = 1 or S_57 = 1; otherwise 0
   inputs: AKT (activates), ERK (activates), JNK (activates)
   AKT activates MYC. ERK activates MYC. JNK activates MYC.
- DAG: level 1 if S_36 = 1; otherwise 0
   inputs: PLC (activates)
   PLC activates DAG.
- CREB: level 1 if S_39 = 1 or S_5 = 1 or S_11 = 1; otherwise 0
   inputs: MSK1/2 (activates), AKT (activates), RSK (activates)
   RSK activates CREB. MSK1/2 activates CREB. AKT activates CREB.
- Plasmin: level 1 if S_32 = 1; otherwise 0
   inputs: uPA/PLAT (activates)
   uPA/PLAT activates Plasmin.
- RSK: level 1 if S_21 = 1; otherwise 0
   inputs: ERK (activates)
   ERK activates RSK.
- KLF4: level 1 if S_21 = 1 or S_57 = 1 or S_39 = 1; otherwise 0
   inputs: AKT (activates), ERK (activates), JNK (activates)
   JNK activates KLF4. AKT activates KLF4. ERK activates KLF4.
- C3G: level 1 if S_24 = 1; otherwise 0
   inputs: FRS2 (activates)
   FRS2 activates C3G.
- P53: level 1 if S_21 = 1 or S_57 = 1 or S_39 = 1; otherwise 0
   inputs: AKT (activates), ERK (activates), JNK (activates)
   ERK activates P53. AKT activates P53. JNK activates P53.
- KLF2: level 1 if S_21 = 1 or S_39 = 1 or S_57 = 1; otherwise 0
   inputs: AKT (activates), ERK (activates), JNK (activates)
   ERK activates KLF2. AKT activates KLF2. JNK activates KLF2.
- RAS: level 1 if S_15 = 1; otherwise 0
   inputs: SOS (activates)
   SOS activates RAS.
- MSK1/2: level 1 if S_45 = 1 or S_21 = 1; otherwise 0
   inputs: P38 (activates), ERK (activates)
   ERK activates MSK1/2. P38 activates MSK1/2.
- FAK: level 1 if S_20 = 1 or S_41 = 1; otherwise 0
   inputs: Itga1 (activates), RAP1 (activates)
   Itga1 activates FAK. RAP1 activates FAK.
- Npy: level 1 if S_55 = 1; otherwise 0
   inputs: AP1 (activates)
   AP1 activates Npy.
- Mapk3k: level 1 if S_54 = 1; otherwise 0
   inputs: MEKK4 (activates)
   MEKK4 activates Mapk3k.
- SOS: level 1 if S_43 = 1; otherwise 0
   inputs: GRB2 (activates)
   GRB2 activates SOS.
- FOS: level 1 if S_57 = 1 or S_39 = 1 or S_21 = 1; otherwise 0
   inputs: AKT (activates), ERK (activates), JNK (activates)
   AKT activates FOS. ERK activates FOS. JNK activates FOS.
- ATF2: level 1 if S_57 = 1 or S_21 = 1 or S_45 = 1; otherwise 0
   inputs: P38 (activates), JNK (activates), ERK (activates)
   JNK activates ATF2. ERK activates ATF2. P38 activates ATF2.
- RAF: level 1 if S_10 = 1 or S_40 = 1; otherwise 0
   inputs: PKC (activates), RAS (activates)
   RAS activates RAF. PKC activates RAF.
- Itga1: level 1 if S_42 = 1; otherwise 0
   inputs: ECM (activates)
   ECM activates Itga1.
- ERK: level 1 if S_27 = 1; otherwise 0
   inputs: MEK (activates)
   MEK activates ERK.
- Ca2+: level 1 if S_36 = 1; otherwise 0
   inputs: PLC (activates)
   PLC activates Ca2+.
- SRF: level 1 if S_5 = 1; otherwise 0
   inputs: RSK (activates)
   RSK activates SRF.
- FRS2: level 1 if S_47 = 1; otherwise 0
   inputs: TrkA (activates)
   TrkA activates FRS2.
- PI3K: level 1 if S_47 = 1; otherwise 0
   inputs: TrkA (activates)
   TrkA activates PI3K.
- ETS1: level 1 if S_57 = 1 or S_21 = 1; otherwise 0
   inputs: JNK (activates), ERK (activates)
   JNK activates ETS1. ERK activates ETS1.
- MEK: level 1 if S_18 = 1 or S_29 = 1; otherwise 0
   inputs: MEKK1 (activates), RAF (activates)
   RAF activates MEK. MEKK1 activates MEK.
- MKK7: level 1 if S_29 = 1; otherwise 0
   inputs: MEKK1 (activates)
   MEKK1 activates MKK7.
- MEKK1: level 1 if S_46 = 1; otherwise 0
   inputs: RAC1 (activates)
   RAC1 activates MEKK1.
- Egr1: level 1 if S_57 = 1 or S_39 = 1 or S_21 = 1; otherwise 0
   inputs: AKT (activates), JNK (activates), ERK (activates)
   JNK activates Egr1. AKT activates Egr1. ERK activates Egr1.
- Dusp6: level 1 if S_26 = 1; otherwise 0
   inputs: ETS1 (activates)
   ETS1 activates Dusp6.
- uPA/PLAT: level 1 if S_61 = 1; otherwise 0
   inputs: uPAR (activates)
   uPAR activates uPA/PLAT.
- BTG2: level 1 if S_57 = 1 or S_39 = 1; otherwise 0
   inputs: AKT (activates), JNK (activates)
   AKT activates BTG2. JNK activates BTG2.
- Maff: level 1 if S_21 = 1 or S_17 = 1 or S_57 = 1; otherwise 0
   inputs: ATF2 (activates), JNK (activates), ERK (activates)
   ATF2 actvivates Maff. ERK activates Maff. JNK activates Maff.
- ARC: level 1 if S_30 = 1 or S_3 = 1; otherwise 0
   inputs: CREB (activates), Egr1 (activates)
   Egr1 activates ARC. CREB activates ARC.
- PLC: level 1 if S_47 = 1 or S_51 = 1; otherwise 0
   inputs: TrkA (activates), G(i/o) (activates)
   TrkA activates PLC. G(i/o) activates PLC.
- Stat3: level 1 if S_21 = 1 or S_57 = 1; otherwise 0
   inputs: ERK (activates), JNK (activates)
   ERK activates Stat3. JNK activates Stat3.
- SHC: level 1 if S_47 = 1 or S_12 = 1; otherwise 0
   inputs: FAK (activates), TrkA (activates)
   FAK activates SHC. TrkA activates SHC.
- AKT: level 1 if S_25 = 1; otherwise 0
   inputs: PI3K (activates)
   PI3K activates AKT.
- PKC: level 1 if S_2 = 1 or S_22 = 1; otherwise 0
   inputs: DAG (activates), Ca2+ (activates)
   Ca2+ activates PKC. DAG activates PKC.
- RAP1: level 1 if S_7 = 1; otherwise 0
   inputs: C3G (activates)
   C3G activates RAP1.
- ECM: level 1 if S_52 = 1; otherwise 0
   inputs: Mmp3/10 (activates)
   Mmp3/10 activates ECM.
- GRB2: level 1 if S_38 = 1; otherwise 0
   inputs: SHC (activates)
   SHC activates GRB2.
- NPYY1: level 1 if S_13 = 1; otherwise 0
   inputs: Npy (activates)
   Npy activates NPYY1.
- P38: level 1 if S_14 = 1 or S_56 = 1; otherwise 0
   inputs: MKK6 (activates), Mapk3k (activates)
   MKK6 activates P38. Mapk3k activates P38.
- RAC1: level 1 if S_10 = 1; otherwise 0
   inputs: RAS (activates)
   RAS activates RAC1.
- TrkA: level 1 if S_19 = 1; otherwise 0
   inputs: NGF (activates)
   NGF binds to TrkA.
- JUNB: level 1 if S_39 = 1 or S_21 = 1 or S_57 = 1; otherwise 0
   inputs: AKT (activates), ERK (activates), JNK (activates)
   AKT activates JUNB. ERK activates JUNB. JNK activates JUNB.
- KLF6: level 1 if S_57 = 1 or S_8 = 1; otherwise 0
   inputs: P53 (activates), JNK (activates)
   P53 activates KLF6. JNK activates KLF6.
- KLF5: level 1 if S_8 = 1 or S_39 = 1 or S_21 = 1; otherwise 0
   inputs: AKT (activates), P53 (activates), ERK (activates)
   AKT activates KLF5. ERK activates KLF5. P53 activates KKLF5.
- G(i/o): level 1 if S_44 = 1; otherwise 0
   inputs: NPYY1 (activates)
   NPYY1 activates G(i/o).
- Mmp3/10: level 1 if S_4 = 1; otherwise 0
   inputs: Plasmin (activates)
   Plasmin activates Mmp3/10.
- ZFP36: level 1 if S_57 = 1 or S_21 = 1; otherwise 0
   inputs: JNK (activates), ERK (activates)
   ERK activates ZFP36. JNK activates ZFP36.
- MEKK4: level 1 if S_46 = 1; otherwise 0
   inputs: RAC1 (activates)
   RAC1 activates MEKK4.
- AP1: level 1 if S_48 = 1 or S_58 = 1 or S_62 = 1 or S_16 = 1; otherwise 0
   inputs: JUNB (activates), Fosl1 (activates), FOS (activates), JUND (activates)
   FOS activates AP1. Fosl1 activates AP1. JUNB activates AP1. JUND activates AP1.
- MKK6: level 1 if S_54 = 1; otherwise 0
   inputs: MEKK4 (activates)
   MEKK4 activates MEKK6.
- JNK: level 1 if S_28 = 1 or S_54 = 1; otherwise 0
   inputs: MEKK4 (activates), MKK7 (activates)
   MEKK4 activates JNK. MEKK7 activates JNK.
- Fosl1: level 1 if S_39 = 1 or S_57 = 1 or S_21 = 1; otherwise 0
   inputs: AKT (activates), JNK (activates), ERK (activates)
   JNK activates Fosl1. ERK activates Fosl1. AKT activates Fosl1.
- CITED2: level 1 if S_21 = 1 or S_8 = 1 or S_3 = 1; otherwise 0
   inputs: P53 (activates), CREB (activates), ERK (activates)
   ERK activates CITED2. CREB activates CITED2. P53 activates CITED2.
- KLF10: level 1 if S_39 = 1 or S_21 = 1 or S_57 = 1; otherwise 0
   inputs: AKT (activates), ERK (activates), JNK (activates)
   AKT activates KLF10. ERK activates KLF10. JNK activates KLF10.
- uPAR: level 1 if S_55 = 1; otherwise 0
   inputs: AP1 (activates)
   AP1 activates uPAR.
- JUND: level 1 if S_57 = 1 or S_21 = 1; otherwise 0
   inputs: JNK (activates), ERK (activates)
   ERK activates JUND. JNK activates JUND.